Glutamate-1-semialdehyde 2,1-aminomutase (hemL, b0154, UniProt P23893); also called GSA, Glutamate-1-semialdehyde aminotransferase, GSA-AT

Organism: Escherichia coli K-12 MG1655
EC: 5.4.3.8
Location: Cytoplasm (Potential)
General function: Involved in glutamate-1-semialdehyde 2,1-aminomutase activity
Specific function: (S)-4-amino-5-oxopentanoate = 5- aminolevulinate

Metabolites:
(S)-4-Amino-5-oxopentanoate; 5-Aminolevulinic acid

Gene Ontology:
Function: binding; catalytic activity; cofactor binding; glutamate-1-semialdehyde 2,1-aminomutase activity; intramolecular transferase activity; intramolecular transferase activity, transferring amino groups; isomerase activity; pyridoxal phosphate binding; transaminase activity; transferase activity; transferase activity, transferring nitrogenous groups
Process: biosynthetic process; cellular biosynthetic process; heterocycle biosynthetic process; metabolic process; tetrapyrrole biosynthetic process

References:
PMID 9278503, PMID 8202364, PMID 1900346, PMID 16738553, PMID 1643048, PMID 2045363, PMID 12813061